Reactions recorded in ECMDB (Escherichia coli K-12 MG1655)

alpha-D-Glucose + HPr - phosphorylated => α-D-glucose 6-phosphate + HPr + Mannose 6-phosphate (PW_RCT000133)
Beta-D-Glucose + HPr - phosphorylated + b-D-Glucose => beta-D-Glucose 6-phosphate + HPr (PW_RCT000138)
β-D-fructofuranose + HPr - phosphorylated + D-Fructose => D-tagatofuranose 6-phosphate + HPr (PW_RCT000144)
D-Glucose + [PTS enzyme I]-Nπ-phospho-L-histidine => β-D-glucose 1-phosphate + [PTS enzyme I]-L-histidine (PW_RCT000152)
D-Fructose + HPr - phosphorylated => HPr + Fructose 6-phosphate (PW_RCT000164)
Cobinamide + Adenosine triphosphate + Water => Adenosine diphosphate + Phosphate + Hydrogen ion + Cobinamide + ADP (PW_RCT000169)
2-Deoxyglucose + HPr - phosphorylated => 2-Deoxy-D-glucose 6-phosphate + HPr (PW_RCT000178)
Sorbitol-6-phosphate + HPr - phosphorylated => HPr (PW_RCT000179)
Zinc + Adenosine triphosphate + Water => ADP + Phosphate + Hydrogen ion (PW_RCT000182)
α,α-trehalose + HPr - phosphorylated => alpha,alpha-Trehalose 6-phosphate + HPr (PW_RCT000193)